ModelSEED biochemistry: EC 2.7.1 (part 5 of 6)

694 reactions.

PPi + L-Serine <=> Phosphate + H+ + phosphoserine
  diphosphate:L-serine O-phosphotransferase, rxn00421; EC 2.7.1.80; dG'0 -3.8 +/- 0.2 kcal/mol (openTECR); KEGG R00584; MetaCyc 2.7.1.80-RXN; Rhea 23764, 23765, 23766, 23767; also called Pyrophosphate:L-serine O-phosphotransferase; diphosphate-serine phosphotransferase; pyrophosphate-L-serine phosphotransferase; pyrophosphate-serine phosphotransferase
GTP + 5-Hydroxylysine <=> GDP + 5-Phosphonooxy-L-lysine
  GTP:5-hydroxy-L-lysine O-phosphotransferase, rxn02422; EC 2.7.1.81; KEGG R03378; not balanced as written (MI:C:-1/N:-1/R:-2|CI:-1)
GTP + 5-HYDROXY-L-LYSINE <=> GDP + H+ + 5-Phosphonooxy-L-lysine
  guanosine triphosphate:5-hydroxy-L-lysine O-phosphotransferase, rxn19916; EC 2.7.1.81; dG'0 0.8 +/- 0.6 kcal/mol (eQuilibrator); MetaCyc HYDROXYLYSINE-KINASE-RXN; also called GTP:5-hydroxy-L-lysine O-phosphotransferase; hydroxylysine kinase; hydroxylysine kinase (phosphorylating)
ATP + Aminoethanol <=> ADP + H+ + Phosphoethanolamine
  ATP:ethanolamine O-phosphotransferase, rxn01071; EC 2.7.1.82; KEGG R01468; MetaCyc ETHANOLAMINE-KINASE-RXN; BiGG EKI1, ETHAK; Rhea 13069, 13070, 13071, 13072; also called Ethanolamine kinase; ethanolamine kinase; ethanolamine kinase (phosphorylating); ethanolamine phosphokinase
ATP + Aminoethanol <=> ADP + H+ + Phosphoethanolamine
  Ethanolamine kinase, rxn32358; EC 2.7.1.82; KEGG R01468; MetaCyc ETHANOLAMINE-KINASE-RXN; BiGG EKI1, ETHAK; Rhea 13069, 13070, 13071, 13072; also called ATP:ethanolamine O-phosphotransferase; ethanolamine kinase (phosphorylating); ethanolamine phosphokinase; obsolete duplicate of rxn01071, rxn38094
ATP + Aminoethanol <=> ADP + H+ + Phosphoethanolamine
  ETHANOLAMINE-KINASE-RXN.n, rxn38094; EC 2.7.1.82; KEGG R01468; MetaCyc ETHANOLAMINE-KINASE-RXN; BiGG EKI1, ETHAK; Rhea 13069, 13070, 13071, 13072; also called ATP:ethanolamine O-phosphotransferase; Ethanolamine kinase; ethanolamine kinase; ethanolamine kinase (phosphorylating); obsolete duplicate of rxn01071, rxn32358
ATP + Pseudouridine <=> ADP + H+ + Pseudouridine 5'-phosphate
  ATP:pseudouridine 5'-phosphotransferase, rxn02375; EC 2.7.1.83; dG'0 -2.7 +/- 0.4 kcal/mol (eQuilibrator); KEGG R03315; MetaCyc PSEUDOURIDINE-KINASE-RXN; Rhea 22448, 22449, 22450, 22451; also called pseudouridine kinase; pseudouridine kinase (phosphorylating)
ATP + O-Alkylglycerone <=> ADP + H+ + O-Alkylglycerone phosphate
  ATP:O-alkylglycerone phosphotransferase, rxn06539; EC 2.7.1.84; KEGG R03944; MetaCyc ALKYLGLYCERONE-KINASE-RXN; Rhea 23088, 23089, 23090, 23091; also called alkyldihydroxyacetone kinase; alkyldihydroxyacetone kinase (phosphorylating); alkylglycerone kinase
ATP + O-Alkylglycerone <=> ADP + H+ + 1-alkyl-glycerone 3-phosphate
  unnamed reaction, rxn43051; EC 2.7.1.84; MetaCyc ALKYLGLYCERONE-KINASE-RXN; not balanced as written (MI:C:1/H:2)
ATP + CELB <=> ADP + H+ + cellobiose 6-phoshate
  ATP:cellobiose 6-phosphotransferase, rxn01049; EC 2.7.1.85; dG'0 -2.2 +/- 0.8 kcal/mol (eQuilibrator); KEGG R01441
ATP + alpha-Cellobiose <=> ADP + H+ + cellobiose 6-phoshate
  ATP:cellobiose 6-phosphotransferase, rxn15195; EC 2.7.1.85; dG'0 -2.6 +/- 0.4 kcal/mol (eQuilibrator); KEGG R01441
ATP + beta-Cellobiose <=> ADP + H+ + cellobiose 6-phoshate
  ATP:cellobiose 6-phosphotransferase, rxn15196; EC 2.7.1.85; dG'0 -3.8 +/- 1.5 kcal/mol (dGPredictor); KEGG R01441; MetaCyc BETA-GLUCOSIDE-KINASE-RXN; also called beta-D-glucoside kinase (phosphorylating); beta-glucoside kinase
ATP + NADH <=> NADPH + ADP + H+
  ATP:NADH 2'-phosphotransferase, rxn00078; EC 2.7.1.86; dG'0 -2.0 +/- 2.1 kcal/mol (dGPredictor); KEGG R00105; MetaCyc NADH-KINASE-RXN; Rhea 12260, 12261, 12262, 12263; also called DPNH kinase; NADH kinase; NADH2 kinase; reduced diphosphopyridine nucleotide kinase
ATP + NADH <=> NADPH + ADP + H+
  NADH kinase, rxn33597; EC 2.7.1.86; dG'0 -2.0 +/- 2.1 kcal/mol (dGPredictor); KEGG R00105; MetaCyc NADH-KINASE-RXN; Rhea 12260, 12261, 12262, 12263; also called ATP:NADH 2'-phosphotransferase; DPNH kinase; NADH2 kinase; reduced diphosphopyridine nucleotide kinase; obsolete duplicate of rxn00078
ATP + Streptomycin <=> ADP + H+ + Streptomycin 3''-phosphate
  ATP:streptomycin 3''-phosphotransferase, rxn01595; EC 2.7.1.87; dG'0 1.1 +/- 0.4 kcal/mol (eQuilibrator); KEGG R02227; MetaCyc STREPTOMYCIN-3-KINASE-RXN; Rhea 18377, 18378, 18379, 18380; also called streptomycin 3''-kinase; streptomycin 3''-kinase (phosphorylating); streptomycin 3''-phosphotransferase
ATP + Dihydrostreptomycin 6-phosphate <=> ADP + H+ + Dihydrostreptomycin 3'alpha,6-bisphosphate
  ATP:dihydrostreptomycin-6-phosphate 3'alpha-phosphotransferase, rxn02436; EC 2.7.1.88; dG'0 -2.1 +/- 0.4 kcal/mol (eQuilibrator); KEGG R03395; MetaCyc 2.7.1.88-RXN; Rhea 16281, 16282, 16283, 16284; also called ATP:dihydrostreptomycin-6-P 3'alpha-phosphotransferase; dihydrostreptomycin 6-phosphate kinase (phosphorylating); dihydrostreptomycin-6-phosphate 3'alpha-kinase
ADP + H+ + Thiamine phosphate => ATP + Thiamin
  ATP:thiamine phosphotransferase, rxn01538; EC 2.7.1.89; KEGG R02134; MetaCyc THIKIN-RXN; BiGG TMK, TMKr; Rhea 12012, 12013, 12014, 12015; also called ATP:thiamin phosphotransferase; thiamin kinase; thiamin kinase (phosphorylating); thiamin phosphokinase
PPi + D-fructose-6-phosphate <=> Phosphate + H+ + D-fructose-1,6-bisphosphate
  diphosphate:D-fructose-6-phosphate 1-phosphotransferase, rxn00551; EC 2.7.1.90; dG'0 3.0 +/- 0.0 kcal/mol (openTECR); KEGG R00764; also called Pyrophosphate:D-fructose-6-phosphate 1-phosphotransferase
PPi + beta-D-Fructose 6-phosphate <=> Phosphate + H+ + beta-D-Fructose 1,6-bisphosphate
  diphosphate:beta-D-fructose-6-phosphate 1-phosphotransferase, rxn15298; EC 2.7.1.90; dG'0 3.0 +/- 0.0 kcal/mol (openTECR); KEGG R02073; MetaCyc 2.7.1.90-RXN; Rhea 13613, 13614, 13615, 13616; also called 6-phosphofructokinase (pyrophosphate); diphosphate-fructose-6-phosphate 1-phosphotransferase; diphosphate:D-fructose-6-phosphate 1-phosphotransferase; inorganic pyrophosphate-dependent phosphofructokinase
PPi + D-fructose-6-phosphate => ADP + Phosphate + D-fructose-1,6-bisphosphate
  diphosphate:D-fructose-6-phosphate 1-phosphotransferase, rxn31651; EC 2.7.1.90; dG'0 -343.2 +/- 1.6 kcal/mol (dGPredictor); not balanced as written (MI:C:10/H:11/N:5/O:10/P:2|CI:-4)
PPi + D-fructose-6-phosphate <=> Phosphate + H+ + beta-D-Fructose 1,6-bisphosphate
  Diphosphate--fructose-6-phosphate 1-phosphotransferase, rxn32338; EC 2.7.1.90; dG'0 3.0 +/- 0.0 kcal/mol (openTECR)
ATP + Sphingoid <=> ADP + H+ + Sphingosine 1-phosphate
  ATP:sphingosine 1-phosphotransferase, rxn01411; EC 2.7.1.91; dG'0 -1.9 +/- 0.4 kcal/mol (eQuilibrator); KEGG R01926; MetaCyc RXN3DJ-11417; Rhea 35847, 35848, 35849, 35850; also called ATP:sphingosine 1-phosphotransferase;; sphingosine kinase
ATP + Sphinganine <=> ADP + H+ + Sphinganine 1-phosphate
  ATP:sphinganine 1-phosphotransferase, rxn02133; EC 2.7.1.91; dG'0 -1.9 +/- 0.4 kcal/mol (eQuilibrator); KEGG R02976; MetaCyc RXN-11376, SPHINGANINE-KINASE-RXN; BiGG LCB4_1, LCB5_1, SLCBK1; Rhea 15465, 15466, 15467, 15468; also called Sphinganine kinase; Sphingoid long chain base kinase 4; dihydrosphingosine kinase; dihydrosphingosine kinase (phosphorylating)
ATP + Phytosphingosine <=> ADP + H+ + phytosphingosine-1-P
  PHS kinase, rxn21744; EC 2.7.1.91; dG'0 -1.9 +/- 0.4 kcal/mol (eQuilibrator); MetaCyc RXN-11376, RXN3O-458; Rhea 33563, 33564, 33565, 33566; also called phytosphingosine kinase
ATP + Sphinganine <=> ADP + H+ + Sphinganine 1-phosphate
  Sphinganine kinase, rxn32395; EC 2.7.1.91; dG'0 -1.9 +/- 0.4 kcal/mol (eQuilibrator); KEGG R02976; MetaCyc RXN-11376, SPHINGANINE-KINASE-RXN; BiGG LCB4_1, LCB5_1, SLCBK1; Rhea 15465, 15466, 15467, 15468; also called ATP:sphinganine 1-phosphotransferase; Sphingoid long chain base kinase 4; dihydrosphingosine kinase; dihydrosphingosine kinase (phosphorylating); obsolete duplicate of rxn02133
ATP + Sphingoid <=> ADP + H+ + Sphingosine 1-phosphate
  ATP:sphingosine 1-phosphotransferase;, rxn33264; EC 2.7.1.91; dG'0 -1.9 +/- 0.4 kcal/mol (eQuilibrator); KEGG R01926; MetaCyc RXN3DJ-11417; Rhea 35847, 35848, 35849, 35850; also called ATP:sphingosine 1-phosphotransferase; sphingosine kinase; obsolete duplicate of rxn01411
ATP + Phytosphingosine <=> ADP + H+ + phytosphingosine-1-P
  PHS kinase, rxn38671; EC 2.7.1.91; dG'0 -1.9 +/- 0.4 kcal/mol (eQuilibrator); MetaCyc RXN-11376, RXN3O-458; Rhea 33563, 33564, 33565, 33566; also called phytosphingosine kinase; obsolete duplicate of rxn21744
ATP + DIHYDRO-SPHINGOSINE <=> ADP + H+ + Sphinganine 1-phosphate
  SPHINGANINE-KINASE-RXN.e, rxn38711; EC 2.7.1.91; not balanced as written (MI:H:1/R:-1)
ATP + 5-Dehydro-2-deoxy-D-gluconate <=> ADP + H+ + DKHP
  ATP:5-dehydro-2-deoxy-D-gluconate 6-phosphotransferase, rxn03023; EC 2.7.1.92; dG'0 -3.1 +/- 1.5 kcal/mol (dGPredictor); KEGG R04351, R05661; MetaCyc 5-DEHYDRO-2-DEOXYGLUCONOKINASE-RXN; BiGG D5KGK, R05661; Rhea 13497, 13498, 13499, 13500; also called 5-dehydro-2-deoxygluconokinase; 5-keto-2-deoxyglucono kinase (phosphorylating); 5-keto-2-deoxygluconokinase; DKH kinase
ATP + 1-Alkyl-sn-glycerol <=> ADP + H+ + 1-Alkyl-sn-glycero-3-phosphate
  ATP:1-O-alkyl-sn-glycerol 3-phosphotransferase, rxn06601; EC 2.7.1.93; KEGG R04126
ATP + 1-Alkyl-sn-glycerol <=> ADP + H+ + 1-Alkyl-sn-glycerol-3-phosphates
  alkylglycerol phosphotransferase, rxn19137; EC 2.7.1.93; MetaCyc ALKYLGLYCEROL-KINASE-RXN; also called 1-alkylglycerol kinase (phosphorylating); ATP-alkylglycerol phosphotransferase; ATP: 1-alkyl-sn-glycerol phosphotransferase; ATP:1-O-alkyl-sn-glycerol 3-phosphotransferase; not balanced as written (MI:C:1/H:2)
ATP + H+ + Glyceride <=> ADP + 1-Acyl-sn-glycerol 3-phosphate
  ATP:acylglycerol 3-phosphotransferase, rxn01992; EC 2.7.1.94; KEGG R02757; not balanced as written (MI:C:17/H:31/R:-1|CI:-2)
ATP + 2-Glyceride <=> ADP + H+ + 2-Acyl-sn-glycerol 3-phosphate
  ATP:acylglycerol 3-phosphotransferase, rxn06234; EC 2.7.1.94; KEGG R02758
ATP + Acylglycerol <=> ADP + 1-Acyl-sn-glycerol 3-phosphate
  ATP:acylglycerol 3-phosphotransferase, rxn06473; EC 2.7.1.94; KEGG R03754; not balanced as written (CPDFORMERROR)
ATP + CPD-504 <=> ADP + H+ + ACYL-SN-GLYCEROL-3P
  ATP:acylglycerol 3-phosphotransferase, rxn19065; EC 2.7.1.94; MetaCyc ACYLGLYCEROL-KINASE-RXN; also called MGK; acylglycerol kinase; monoacylglycerol kinase; monoacylglycerol kinase (phosphorylating)
ATP + Kanamycin A <=> ADP + H+ + Kanamycin 3'-phosphate
  ATP:kanamycin 3'-O-phosphotransferase, rxn01378; EC 2.7.1.95; dG'0 1.7 +/- 0.4 kcal/mol (eQuilibrator); KEGG R01888; Rhea 24256, 24257, 24258, 24259
ATP + Kanamycins <=> ADP + H+ + Kanamycin-3-phosphates
  ATP:kanamycin 3'-O-phosphotransferase, rxn19959; EC 2.7.1.95; MetaCyc KANAMYCIN-KINASE-RXN; also called kanamycin kinase; neomycin-kanamycin phosphotransferase,
ATP + 5-Methylthio-D-ribose <=> ADP + H+ + methylthioribose-1-phosphate
  ATP:S5-methyl-5-thio-D-ribose 1-phosphotransferase, rxn02894; EC 2.7.1.100; dG'0 -1.9 +/- 0.6 kcal/mol (eQuilibrator); KEGG R04143; MetaCyc 5-METHYLTHIORIBOSE-KINASE-RXN; Rhea 22312, 22313, 22314, 22315; also called 5-methylthioribose kinase; 5-methylthioribose kinase (phosphorylating); 5-methylthioribosekinase; ATP:S-methyl-5-thio-D-ribose 1-phosphotransferase
ATP + 5-Methylthio-D-ribose <=> ADP + 5-Methylthio-5-deoxy-D-ribose 1-phosphate
  5-methylthioribose kinase, rxn30038; EC 2.7.1.100; BiGG MTRK
ATP + D-Tagatose <=> ADP + H+ + D-Tagatose 6-phosphate
  ATP:D-tagatose 6-phosphotransferase, rxn02094; EC 2.7.1.101; dG'0 -1.2 +/- 0.5 kcal/mol (eQuilibrator); KEGG R02927; MetaCyc TAGATOSE-KINASE-RXN; also called D-tagatose 6-phosphate kinase; tagatose 6-phosphate kinase (phosphorylating); tagatose kinase; tagatose-6-phosphate kinase
ATP + D-tagatofuranose <=> ADP + H+ + D-Tagatose 6-phosphate
  unnamed reaction, rxn42776; EC 2.7.1.101; dG'0 -3.8 +/- 1.5 kcal/mol (dGPredictor); MetaCyc TAGATOSE-KINASE-RXN
ATP + D-Hamamelose <=> ADP + H+ + D-Hamamelose 2(1)-phosphate
  ATP:D-hamamelose 2'-phosphotransferase, rxn02673; EC 2.7.1.102; dG'0 -2.6 +/- 0.4 kcal/mol (eQuilibrator); KEGG R03766
ATP + D-Hamamelose <=> ADP + H+ + D-hamamelose 2'-phosphate
  hamamelosekinase (ATP: hamamelose 2'-phosphotransferase), rxn19883; EC 2.7.1.102; dG'0 1.4 +/- 0.6 kcal/mol (eQuilibrator); MetaCyc HAMAMELOSE-KINASE-RXN; also called ATP/hamamelose 2'-phosphotransferase; ATP:D-hamamelose 2'-phosphotransferase; hamamelose kinase; hamamelose kinase (phosphorylating)
ATP + Viomycin <=> ADP + H+ + O-Phosphoviomycin
  ATP:viomycin O-phosphotransferase, rxn02576; EC 2.7.1.103; dG'0 -0.5 +/- 0.4 kcal/mol (eQuilibrator); KEGG R03607; MetaCyc VIOMYCIN-KINASE-RXN; also called capreomycin phosphotransferase; viomycin kinase; viomycin phosphotransferase
ATP + D-fructose-6-phosphate <=> ADP + H+ + D-Fructose 2,6-bisphosphate
  ATP:D-fructose-6-phosphate 2-phosphotransferase, rxn01971; EC 2.7.1.105; KEGG R02732; MetaCyc 6-PHOSPHOFRUCTO-2-KINASE-RXN; BiGG PFK26, PFK27; also called 6-phosphofructo-2-kinase; 6-phosphofructo-2-kinase (phosphorylating); 6-phosphofructo-2-kinase 1; 6-phosphofructose 2-kinase
ATP + D-fructose-6-phosphate <=> ADP + H+ + D-Fructose 2,6-bisphosphate
  6-phosphofructo-2-kinase 1, rxn30180; EC 2.7.1.105; KEGG R02732; MetaCyc 6-PHOSPHOFRUCTO-2-KINASE-RXN; BiGG PFK26, PFK27; also called 6-phosphofructo-2-kinase; 6-phosphofructo-2-kinase (phosphorylating); 6-phosphofructose 2-kinase; ATP:D-fructose-6-phosphate 2-phosphotransferase; obsolete duplicate of rxn01971
ATP + beta-D-Fructose 6-phosphate <=> ADP + H+ + D-Fructose 2,6-bisphosphate
  ATP:D-fructose-6-phosphate 2-phosphotransferase, rxn39359; EC 2.7.1.105; dG'0 -0.1 +/- 0.6 kcal/mol (eQuilibrator); KEGG R02732; MetaCyc 6-PHOSPHOFRUCTO-2-KINASE-RXN; Rhea 15653, 15654, 15655, 15656
H+ + Glucose-1-phosphate + 1,3-Bisphospho-D-glycerate <=> 3-Phosphoglycerate + alpha-D-glucose-1,6-biphosphate
  3-phospho-D-glyceroyl-phosphate:alpha-D-glucose-1-phosphate 6-phosphotransferase, rxn01215; EC 2.7.1.106; KEGG R01660; MetaCyc GLUCOSE-16-BISPHOSPHATE-SYNTHASE-RXN; also called 3-phospho-D-glyceroyl-phosphate:D-glucose-1-phosphate; 3-phospho-D-glyceroyl-phosphate:D-glucose-1-phosphate 6-phosphotransferase; 6-phosphotransferase; glucose 1,6-diphosphate synthase
Glucose-1-phosphate + 1,3-Bisphospho-D-glycerate <=> H+ + 3-Phosphoglycerate + D-glucose-1,6-biphosphate
  3-phospho-D-glyceroyl-phosphate:alpha-D-glucose-1-phosphate 6-phosphotransferase, rxn39305; EC 2.7.1.106; dG'0 -8.8 +/- 1.5 kcal/mol (dGPredictor); KEGG R01660; MetaCyc GLUCOSE-16-BISPHOSPHATE-SYNTHASE-RXN; Rhea 16769, 16770, 16771, 16772
ATP + 1,2-Diacyl-sn-glycerol <=> ADP + H+ + 1,2-diacyl-sn-glycerol 3-phosphate
  ATP:1,2-diacylglycerol 3-phosphotransferase, rxn06139; EC 2.7.1.107; KEGG R02240; BiGG DAGK, DAGK_EC; also called Diacylglycerol kinase; diacylglycerol kinase
ATP + 1,2-Diacyl-sn-glycerol didodecanoyl <=> ADP + 1,2-didodecanoyl-sn-glycerol 3-phosphate
  diacylglycerol kinase (n-C12:0), rxn08294; EC 2.7.1.107; BiGG DAGK120
ATP + 1,2-Diacyl-sn-glycerol ditetradecanoyl <=> ADP + 1,2-ditetradecanoyl-sn-glycerol 3-phosphate
  diacylglycerol kinase (n-C14:0), rxn08295; EC 2.7.1.107; BiGG DAGK140
ATP + 1,2-Diacyl-sn-glycerol ditetradec-7-enoyl <=> ADP + 1,2-ditetradec-7-enoyl-sn-glycerol 3-phosphate
  diacylglycerol kinase (n-C14:1), rxn08296; EC 2.7.1.107; BiGG DAGK141
ATP + 1,2-Diacyl-sn-glycerol dihexadecanoyl <=> ADP + 1,2-dihexadecanoyl-sn-glycerol 3-phosphate
  diacylglycerol kinase (n-C16:0), rxn08297; EC 2.7.1.107; BiGG DAGK160
ATP + 1,2-Diacyl-sn-glycerol dihexadec-9-enoyl <=> ADP + 1,2-dihexadec-9-enoyl-sn-glycerol 3-phosphate
  diacylglycerol kinase (n-C16:1), rxn08298; EC 2.7.1.107; BiGG DAGK161
ATP + 1,2-Diacyl-sn-glycerol dioctadecanoyl <=> ADP + 1,2-dioctadecanoyl-sn-glycerol 3-phosphate
  diacylglycerol kinase (n-C18:0), rxn08299; EC 2.7.1.107; BiGG DAGK180
ATP + 1,2-Diacyl-sn-glycerol dioctadec-11-enoyl <=> ADP + 1,2-dioctadec-11-enoyl-sn-glycerol 3-phosphate
  diacylglycerol kinase (n-C18:1), rxn08300; EC 2.7.1.107; BiGG DAGK181
ATP + 0.01 1,2-Diacyl-sn-glycerol <=> ADP + H+ + 0.01 1,2-diacyl-sn-glycerol 3-phosphate
  diacylglycerol kinase, rxn10018; EC 2.7.1.107; not balanced as written (MI:H:0.990/O:-2.970/P:-0.990|CI:1.980)
ATP + 1,2-Diisoheptadecanoyl-sn-glycerol <=> ADP + 1,2-diisoheptadecanoyl-sn-glycerol 3-phosphate
  isoheptadecanoyl-Diacylglycerol kinase, rxn10253; EC 2.7.1.107
ATP + 1,2-Dianteisoheptadecanoyl-sn-glycerol <=> ADP + 1,2-dianteisoheptadecanoyl-sn-glycerol 3-phosphate
  anteisoheptadecanoyl-Diacylglycerol kinase, rxn10254; EC 2.7.1.107
ATP + 1,2-Diisotetradecanoyl-sn-glycerol <=> ADP + 1,2-diisotetradecanoyl-sn-glycerol 3-phosphate
  isotetradecanoyl-Diacylglycerol kinase, rxn10255; EC 2.7.1.107
ATP + 1,2-Diisopentadecanoyl-sn-glycerol <=> ADP + 1,2-diisopentadecanoyl-sn-glycerol 3-phosphate
  isopentadecanoyl-Diacylglycerol kinase, rxn10256; EC 2.7.1.107
ATP + 1,2-Dianteisopentadecanoyl-sn-glycerol <=> ADP + 1,2-dianteisopentadecanoyl-sn-glycerol 3-phosphate
  anteisopentadecanoyl-Diacylglycerol kinase, rxn10257; EC 2.7.1.107
ATP + 1,2-Diisohexadecanoyl-sn-glycerol <=> ADP + 1,2-diisohexadecanoyl-sn-glycerol 3-phosphate
  isohexadecanoyl-Diacylglycerol kinase, rxn10258; EC 2.7.1.107
ATP + 1,2-Diacyl-sn-glycerol <=> ADP + H+ + L-PHOSPHATIDATE
  arachidonoyl-specific diacylglycerol kinase, rxn19470; EC 2.7.1.107; MetaCyc DIACYLGLYKIN-RXN; also called 1,2-diacylglycerol kinase (ambiguous); 1,2-diacylglycerol kinase (phosphorylating) (ambiguous); ATP:1,2-diacyl-sn-glycerol 3-phosphotransferase; ATP:1,2-diacylglycerol 3-phosphotransferase
ATP + 1,2-Diacyl-sn-glycerol <=> ADP + H+ + L-PHOSPHATIDATE
  arachidonoyl-specific diacylglycerol kinase, rxn19471; EC 2.7.1.107; MetaCyc DIACYLGLYKIN-RXN; also called 1,2-diacylglycerol kinase (ambiguous); 1,2-diacylglycerol kinase (phosphorylating) (ambiguous); ATP:1,2-diacyl-sn-glycerol 3-phosphotransferase; ATP:1,2-diacylglycerol 3-phosphotransferase; obsolete duplicate of rxn19470
ATP + 1,2-Diacyl-sn-glycerol <=> ADP + H+ + L-PHOSPHATIDATE
  Diacylglycerol kinase, rxn33651; EC 2.7.1.107
ATP + 1,2-Diacyl-sn-glycerol <=> ADP + H+ + L-PHOSPHATIDATE
  Diacylglycerol kinase, rxn33656; EC 2.7.1.107; obsolete duplicate of rxn33651
ATP + 1,2-Diacyl-sn-glycerol dihexadecanoyl <=> ADP + 1,2-dihexadecanoyl-sn-glycerol 3-phosphate
  diacylglycerol kinase (n-C16:0), rxn34879; EC 2.7.1.107; BiGG DAGK160; obsolete duplicate of rxn08297
ATP + 1,2-dipalmitoylglycerol <=> ADP + H+ + dipalmitoyl phosphatidate
  arachidonoyl-specific diacylglycerol kinase, rxn36694; EC 2.7.1.107; dG'0 -2.6 +/- 0.4 kcal/mol (eQuilibrator); MetaCyc DIACYLGLYKIN-RXN; Rhea 63324, 63325, 63326, 63327; also called 1,2-diacylglycerol kinase (ambiguous); 1,2-diacylglycerol kinase (phosphorylating) (ambiguous); ATP:1,2-diacyl-sn-glycerol 3-phosphotransferase; ATP:1,2-diacylglycerol 3-phosphotransferase
ATP + 1,2-dipalmitoylglycerol <=> ADP + H+ + dipalmitoyl phosphatidate
  arachidonoyl-specific diacylglycerol kinase, rxn36695; EC 2.7.1.107; dG'0 -2.6 +/- 0.4 kcal/mol (eQuilibrator); MetaCyc DIACYLGLYKIN-RXN; Rhea 63324, 63325, 63326, 63327; also called 1,2-diacylglycerol kinase (ambiguous); 1,2-diacylglycerol kinase (phosphorylating) (ambiguous); ATP:1,2-diacyl-sn-glycerol 3-phosphotransferase; ATP:1,2-diacylglycerol 3-phosphotransferase; obsolete duplicate of rxn36694
CTP + Dolichol <=> H+ + CDP + Dolichyl phosphate
  CTP:dolichol O-phosphotransferase, rxn05920; EC 2.7.1.108; KEGG R01018; BiGG DOLK, SEC59; also called Dolichol kinase; not balanced as written (MI:C:-55/H:-88)
CTP + DOLICHOL <=> H+ + CDP + DOLICHOLP
  dolichol phosphokinase, rxn19636; EC 2.7.1.108; dG'0 -4.1 +/- 0.8 kcal/mol (eQuilibrator); MetaCyc DOLICHOL-KINASE-RXN; also called CTP:dolichol O-phosphotransferase; dolichol kinase
CTP + DOLICHOL <=> H+ + CDP + DOLICHOLP
  dolichol phosphokinase, rxn19637; EC 2.7.1.108; dG'0 -4.1 +/- 0.8 kcal/mol (eQuilibrator); MetaCyc DOLICHOL-KINASE-RXN; also called CTP:dolichol O-phosphotransferase; dolichol kinase; obsolete duplicate of rxn19636
ATP + Deoxyguanosine <=> ADP + H+ + dGMP
  ATP:deoxyguanosine 5'-phosphotransferase, rxn01444; EC 2.7.1.113; dG'0 -0.9 +/- 0.6 kcal/mol (eQuilibrator); KEGG R01967; MetaCyc DEOXYGUANOSINE-KINASE-RXN; BiGG DGNSK; Rhea 19201, 19202, 19203, 19204; also called (dihydroxypropoxymethyl)guanine kinase; 2'-deoxyguanosine kinase; NTP-deoxyguanosine 5'-phosphotransferase; deoxyguanosine kinase
AMP + Thymidine <=> Adenosine + dTMP
  AMP:thymidine 5'-phosphotransferase, rxn01147; EC 2.7.1.114; KEGG R01571; MetaCyc AMP--THYMIDINE-KINASE-RXN; Rhea 14913, 14914, 14915, 14916; also called AMP-thymidine kinase; adenylate-nucleoside phosphotransferase,
ADP + Thymidine <=> AMP + H+ + dTMP
  ADP:thymidine 5'-phosphotransferase, rxn01144; EC 2.7.1.118; KEGG R01568; MetaCyc ADP--THYMIDINE-KINASE-RXN; Rhea 13413, 13414, 13415, 13416; also called ADP-thymidine kinase; ADP:dThd phosphotransferase; adenosine diphosphate-thymidine phosphotransferase
ATP + Hygromycin B <=> ADP + H+ + 7''-O-Phosphohygromycin
  ATP:hygromycin-B 7''-O-phosphotransferase, rxn02674; EC 2.7.1.119; dG'0 -0.6 +/- 0.4 kcal/mol (eQuilibrator); KEGG R03770
ATP + Hygromycin B <=> ADP + H+ + 7''-O-phosphohygromycin B
  ATP:hygromycin-B 7''-O-phosphotransferase, rxn19920; EC 2.7.1.119; dG'0 -0.6 +/- 0.4 kcal/mol (eQuilibrator); MetaCyc HYGROMYCIN-B-KINASE-RXN; also called hygromycin B phosphotransferase; hygromycin-B 7''-O-kinase; hygromycin-B kinase (ambiguous)
ADP + H+ => ATP + Hygromycin B
  unnamed reaction, rxn46603; EC 2.7.1.119; MetaCyc HYGROMYCIN-B-KINASE-RXN; not balanced as written (MI:C:-20/H:-39/N:-3/O:-16/P:-1|CI:-1)
Phosphoenolpyruvate + Glycerone => Pyruvate + Glycerone-phosphate
  Phosphoenolpyruvate:glycerone phosphotransferase, rxn00745; EC 2.7.1.121; dG'0 -8.8 +/- 1.5 kcal/mol (dGPredictor); KEGG R01012; MetaCyc 2.7.1.121-RXN; BiGG DHAPT; Rhea 18381, 18382, 18383, 18384; also called Dihydroxyacetone phosphotransferase; phosphoenolpyruvate-glycerone phosphotransferase
ATP + Xylitol <=> ADP + H+ + Xylitol 5-phosphate
  ATP:xylitol 5-phosphotransferase, rxn01540; EC 2.7.1.122; dG'0 -3.6 +/- 1.5 kcal/mol (dGPredictor); KEGG R02136; MetaCyc XYLITOL-KINASE-RXN; Rhea 20209, 20210, 20211, 20212; also called Xylitol phosphotransferase; xylitol kinase
ATP + Ins(1,4,5)P3 <=> ADP + H+ + Inositol 1,3,4,5-tetrakisphosphate
  ATP:1D-myo-inositol-1,4,5-trisphosphate 3-phosphotransferase, rxn02460; EC 2.7.1.127; dG'0 -5.7 +/- 0.4 kcal/mol (eQuilibrator); KEGG R03433; MetaCyc 2.7.1.127-RXN; BiGG MI145PKn; Rhea 11020, 11021, 11022, 11023; also called 1D-myo-inositol-trisphosphate 3-kinase; Ins(1,4,5)P3 3-kinase; inositol-1,4,5-trisphosphate 3-kinase; inositol-trisphosphate 3-kinase
ATP + Ins(1,4,5)P3 <=> ADP + H+ + Inositol 1,3,4,5-tetrakisphosphate
  inositol-trisphosphate 3-kinase, rxn17662; EC 2.7.1.127; dG'0 -5.7 +/- 0.4 kcal/mol (eQuilibrator); KEGG R03433; MetaCyc 2.7.1.127-RXN; BiGG MI145PKn; Rhea 11020, 11021, 11022, 11023; also called 1D-myo-inositol-trisphosphate 3-kinase; ATP:1D-myo-inositol-1,4,5-trisphosphate 3-phosphotransferase; Ins(1,4,5)P3 3-kinase; inositol-1,4,5-trisphosphate 3-kinase; obsolete duplicate of rxn02460
ATP + Lipid A disaccharide <=> ADP + H+ + Lipid IV(A)
  ATP:2,3,2',3'-tetrakis(3-hydroxytetradecanoyl)-D-glucosaminyl-beta-D-1,6-glucosaminyl-alpha-phosphate 4-O'-phosphotransferase, rxn03181; EC 2.7.1.130; dG'0 -2.6 +/- 0.4 kcal/mol (eQuilibrator); KEGG R04657; MetaCyc TETRAACYLDISACC4KIN-RXN; BiGG TDSK; Rhea 20700, 20701, 20702, 20703; also called ATP:2,3,2',3'-tetrakis(3-hydroxytetradecanoyl)-D-glucosaminyl-beta-; ATP:2,3,2',3'-tetrakis(3-hydroxytetradecanoyl)-D-glucosaminyl-beta-D-1,6-glucosaminyl-beta-phosphate 4'-O-phosphotransferase; D-1,6-glucosaminyl-beta-phosphate 4-O'-phosphotransferase; Tetraacyldisaccharide 4'kinase
ATP + Lipid A disaccharide <=> ADP + H+ + Lipid IV(A)
  lipid-A 4'-kinase, rxn27286; EC 2.7.1.130; dG'0 -2.6 +/- 0.4 kcal/mol (eQuilibrator); KEGG R04657; MetaCyc TETRAACYLDISACC4KIN-RXN; BiGG TDSK; Rhea 20700, 20701, 20702, 20703; also called ATP:2,3,2',3'-tetrakis(3-hydroxytetradecanoyl)-D-glucosaminyl-beta-; ATP:2,3,2',3'-tetrakis(3-hydroxytetradecanoyl)-D-glucosaminyl-beta-D-1,6-glucosaminyl-alpha-phosphate 4-O'-phosphotransferase; ATP:2,3,2',3'-tetrakis(3-hydroxytetradecanoyl)-D-glucosaminyl-beta-D-1,6-glucosaminyl-beta-phosphate 4'-O-phosphotransferase; D-1,6-glucosaminyl-beta-phosphate 4-O'-phosphotransferase; obsolete duplicate of rxn03181
ATP + Inositol 1,3,4-trisphosphate <=> ADP + H+ + Inositol 1,3,4,5-tetrakisphosphate
  ATP:1D-myo-inositol-1,3,4-trisphosphate 5-phosphotransferase, rxn02456; EC 2.7.1.134, 2.7.1.159; dG'0 -5.7 +/- 0.4 kcal/mol (eQuilibrator); KEGG R03428; MetaCyc 2.7.1.139-RXN; Rhea 13253, 13254, 13255, 13256; also called 1D-myo-inositol-trisphosphate 5-kinase; ATP:1D-myo-inositol 1,3,4-trisphosphate 5-phosphotransferase; Ins(1,3,4)P3 5/6-kinase; inositol trisphosphate 5/6-kinase
ATP + Inositol 3,4,5,6-tetrakisphosphate <=> ADP + H+ + Inositol 1,3,4,5,6-pentakisphosphate
  ATP:1D-myo-inositol-3,4,5,6-tetrakisphosphate 1-phosphotransferase, rxn02490; EC 2.7.1.134; dG'0 -7.3 +/- 0.4 kcal/mol (eQuilibrator); KEGG R03479; MetaCyc 2.7.1.134-RXN; Rhea 12452, 12453, 12454, 12455; also called 1D-myo-inositol-tetrakisphosphate 1-kinase; 1D-myo-inositol-trisphosphate 5-kinase; 1D-myo-inositol-trisphosphate 6-kinase; ATP:1D-myo-inositol-1,3,4-trisphosphate 5-phosphotransferase
ATP + Inositol 1,3,4-trisphosphate <=> ADP + H+ + Inositol 1,3,4,5-tetrakisphosphate
  1D-myo-inositol-trisphosphate 5-kinase, rxn33617; EC 2.7.1.134, 2.7.1.159; dG'0 -5.7 +/- 0.4 kcal/mol (eQuilibrator); KEGG R03428; MetaCyc 2.7.1.139-RXN; Rhea 13253, 13254, 13255, 13256; also called ATP:1D-myo-inositol 1,3,4-trisphosphate 5-phosphotransferase; ATP:1D-myo-inositol-1,3,4-trisphosphate 5-phosphotransferase; Ins(1,3,4)P3 5/6-kinase; inositol trisphosphate 5/6-kinase; obsolete duplicate of rxn02456
ATP + Romicil <=> ADP + H+ + Oleandomycin 2'-O-phosphate
  ATP:macrolide 2'-O-phosphotransferase, rxn02682; EC 2.7.1.136; dG'0 -0.4 +/- 0.4 kcal/mol (eQuilibrator); KEGG R03780; MetaCyc MACROLIDE-2-KINASE-RXN; Rhea 18333, 18334, 18335, 18336; also called macrolide 2'-kinase
ATP + 1-Phosphatidyl-myo-inositol <=> ADP + H+ + 1-Phosphatidyl-1D-myo-inositol 3-phosphate
  ATP:1-phosphatidyl-1D-myo-inositol 3-phosphotransferase, rxn06366; EC 2.7.1.137; KEGG R03362; BiGG TOR1, TOR2, VPS34; also called Phosphatidylinositol kinase homolog TOR1
ATP + L-1-phosphatidyl-inositols <=> ADP + H+ + CPD-177
  type III phosphoinositide 3-kinase, rxn16849; EC 2.7.1.137; MetaCyc 1-PHOSPHATIDYLINOSITOL-3-KINASE-RXN; also called 1-phosphatidylinositol 3-kinase; ATP:1-phosphatidyl-1D-myo-inositol 3-phosphotransferase; PI3-kinase; PTDINS-3-kinase
ATP + L-1-phosphatidyl-inositols <=> ADP + H+ + CPD-177
  PI3-kinase, rxn27452; EC 2.7.1.137; MetaCyc 1-PHOSPHATIDYLINOSITOL-3-KINASE-RXN; also called 1-phosphatidylinositol 3-kinase; ATP:1-phosphatidyl-1D-myo-inositol 3-phosphotransferase; PTDINS-3-kinase; Phosphatidylinositol 3-kinase; obsolete duplicate of rxn16849
ATP + Ceramide <=> ADP + H+ + Ceramide phosphate
  ATP:ceramide 1-phosphotransferase, rxn01087; EC 2.7.1.138; KEGG R01495
ATP + Ceramides <=> ADP + H+ + Ceramide phosphate
  ATP:ceramide 1-phosphotransferase, rxn19285; EC 2.7.1.138; MetaCyc CERAMIDE-KINASE-RXN; also called acylsphingosine kinase; ceramide kinase; not balanced as written (MI:C:15/H:29/R:-1)
ATP + Plant-Ceramides-I <=> ADP + H+ + Plant-Ceramide-Phosphate
  RXN-7799.c, rxn24451; EC 2.7.1.138; MetaCyc RXN-7799
ATP + Inositol 1,3,4,6-tetrakisphosphate <=> ADP + H+ + Inositol 1,3,4,5,6-pentakisphosphate
  ATP:1D-myo-inositol-1,3,4,6-tetrakisphosphate 5-phosphotransferase, rxn02489; EC 2.7.1.140; dG'0 -7.3 +/- 0.4 kcal/mol (eQuilibrator); KEGG R03478; MetaCyc 2.7.1.140-RXN; Rhea 12717, 12718, 12719, 12720; also called 1D-myo-inositol-tetrakisphosphate 5-kinase; inositol-tetrakisphosphate 5-kinase
ATP + Inositol 1,3,4,6-tetrakisphosphate <=> ADP + H+ + Inositol 1,3,4,5,6-pentakisphosphate
  1D-myo-inositol-tetrakisphosphate 5-kinase, rxn17663; EC 2.7.1.140; dG'0 -7.3 +/- 0.4 kcal/mol (eQuilibrator); KEGG R03478; MetaCyc 2.7.1.140-RXN; Rhea 12717, 12718, 12719, 12720; also called ATP:1D-myo-inositol-1,3,4,6-tetrakisphosphate 5-phosphotransferase; inositol-tetrakisphosphate 5-kinase; obsolete duplicate of rxn02489
ATP + myo-Inositol 1,2,3,4,6-pentakisphosphate => ADP + H+ + Phytate
  RXN-7186.c, rxn24255; EC 2.7.1.140; dG'0 -8.8 +/- 0.4 kcal/mol (eQuilibrator); MetaCyc RXN-7186
D-Glucose + Glycerol-3-phosphate <=> D-glucose-6-phosphate + Glycerol
  sn-Glycerol-3-phosphate:D-glucose 6-phosphotransferase, rxn00617; EC 2.7.1.142; dG'0 -1.0 +/- 0.5 kcal/mol (eQuilibrator); KEGG R00850; MetaCyc 2.7.1.142-RXN; Rhea 21288, 21289, 21290, 21291
Glycerol-3-phosphate + alpha-D-Glucose <=> Glycerol + alpha-D-Glucose 6-phosphate
  sn-Glycerol-3-phosphate:D-glucose 6-phosphotransferase, rxn15079; EC 2.7.1.142; dG'0 0.6 +/- 0.7 kcal/mol (eQuilibrator); KEGG R00850
Glycerol-3-phosphate + beta-D-Glucose <=> Glycerol + beta-D-Glucose 6-phosphate
  sn-Glycerol-3-phosphate:D-glucose 6-phosphotransferase, rxn15080; EC 2.7.1.142; dG'0 0.3 +/- 0.7 kcal/mol (eQuilibrator); KEGG R00850; MetaCyc 2.7.1.142-RXN; also called glycerol-3-phosphate-glucose phosphotransferase
PPi + Nebularine <=> Phosphate + H+ + Purine mononucleotide
  diphosphate:purine nucleoside phosphotransferase, rxn06458; EC 2.7.1.143; dG'0 -0.5 +/- 1.5 kcal/mol (dGPredictor); KEGG R03699
PPi + Purine-Ribonucleosides <=> Phosphate + H+ + Purine-Mononucleotides
  diphosphate-purine nucleoside kinase, rxn17664; EC 2.7.1.143; MetaCyc 2.7.1.143-RXN; also called diphosphate:purine nucleoside phosphotransferase; pyrophosphate-purine nucleoside kinase
PPi + Purine-Ribonucleosides <=> Phosphate + H+ + 5'-Phosphomononucleotide
  unnamed reaction, rxn41053; EC 2.7.1.143; MetaCyc 2.7.1.143-RXN
ATP + Deoxycytidine <=> ADP + H+ + dCMP
  ATP:deoxycitidine 5'-phosphotransferase, rxn01220; EC 2.7.1.145, 2.7.1.74; dG'0 -1.7 +/- 0.6 kcal/mol (eQuilibrator); KEGG R01666; MetaCyc DEOXYCYTIDINE-KINASE-RXN, RXN-14093; BiGG ADADir; Rhea 46040, 46041, 46042, 46043; also called 2'-deoxycytidine kinase; Ara-C kinase; NTP:deoxycytidine 5'-phosphotransferase; arabinofuranosylcytosine kinase
ATP + Deoxynucleoside <=> ADP + H+ + Deoxynucleoside 5'-phosphate
  ATP:deoxynucleoside 5'-phosphotransferase, rxn04044; EC 2.7.1.145; KEGG R05806
ATP + Deoxy-Ribonucleosides <=> ADP + H+ + Deoxy-Ribonucleoside-Monophosphates
  ms-dNK, rxn17665; EC 2.7.1.145; MetaCyc 2.7.1.145-RXN; also called ATP:deoxynucleoside 5'-phosphotransferase; D. melanogaster deoxynucleoside kinase; Dm-dNK; deoxynucleoside kinase
ADP + D-fructose-6-phosphate <=> AMP + H+ + D-fructose-1,6-bisphosphate
  ADP:D-fructose-6-phosphate 1-phosphotransferase, rxn04043; EC 2.7.1.146; dG'0 -4.8 +/- 1.5 kcal/mol (dGPredictor); KEGG R05805; BiGG PFK_adp; also called ADP-specific phosphofructokinase
ADP + beta-D-Fructose 6-phosphate <=> AMP + H+ + beta-D-Fructose 1,6-bisphosphate
  ADP:D-fructose-6-phosphate 1-phosphotransferase, rxn15952; EC 2.7.1.146; dG'0 -5.4 +/- 0.3 kcal/mol (eQuilibrator); KEGG R09084; MetaCyc R302-RXN; Rhea 20105, 20106, 20107, 20108; also called ADP-6-phosphofructokinase, ADP-dependent phosphofructokinase; ADP-specific phosphofructokinase